One subsystem of Casini2022 - genome scale metabolic model (iMTD22IC) of Methanothermobacter thermautotrophicus Delta H (BioModels MODEL2211290001), a genome-scale metabolic model of Methanothermobacter thermautotrophicus str. Delta H: 1 reaction and 1 gene.

1. archaetidylinositol (AIP) biosynthesis (unsat), EC 2.7.8.39
   1D-myo-Inositol 1-phosphate, Inositol 1-phosphate + unsaturated CDP-2,3-digeranylgeranyl-sn-glycerol, CDP-archaeol, unsaturated and phosphorylated CDP-archaeol -> CMP, Cytidine-5'-monophosphate, Cytidylic acid, Cytidine monophosphate + Intracellular proton, H+_c + unsaturated archaetidylinositol phosphate, AIP  (cytosol)
   Genes: ISG35_08100
   KEGG R10464

Subsystem: myo-inositol 1-phosphate biosynthesis, Lipid Biosynthesis